Relations of Homo sapiens OXCT2 in HumanCyc, through Pathway Commons
Pathway Commons derived these pairs by rule from the database's reactions. Any PMIDs belong to those reactions, and may not test the pair.

OXCT2 catalyses a step that follows the step catalysed by MMUT [PMID 1346616, 2567699, 8751852, 8990001, 10964512, 11756565 and 6 more].
OXCT2 catalyses a step that precedes the step catalysed by ACAA1 [PMID 6766863, 11330072]; ACAA2 [PMID 18371312]; HADHB [PMID 10964512, 11756565, 17143551, 17143552]; SCP2 [PMID 10706581].
OXCT2 controls consumption of 3-oxo monocarboxylic acid; succinyl-CoA(5-) [PMID 8751852, 10964512, 11756565].
OXCT2 controls production of 3-oxo-fatty acyl-CoA; succinate(2-) [PMID 8751852, 10964512, 11756565].